[deoxyhypusine synthase]-L-lysine (cpd42455) in ModelSEED biochemistry

Formed in:
- [eIF5A protein]-L-lysine + [deoxyhypusine synthase]-N-(4-aminobutylidene)-L-lysine <=> [deoxyhypusine synthase]-L-lysine + [eIF5A protein]-N-(4-aminobutylidene)-L-lysine (rxn53398)
Consumed in:
- Dehydrospermidine + [deoxyhypusine synthase]-L-lysine <=> 1,3-Propanediamine + [deoxyhypusine synthase]-N-(4-aminobutylidene)-L-lysine (rxn53397)